MNXR151031: (-)-matairesinol,[reduced NADPH---hemoprotein reductase]:oxygen oxidoreductase (methylenedioxy-bridge-forming)

Reaction: (-)-pluviatolide (MNXM147290) + [Oxidized NADPH---hemoprotein reductase] (MNXM729103) + 2 H2O (WATER) = (-)-matairesinol (MNXM728120) + [Reduced NADPH---hemoprotein reductase] (MNXM728239) + O2 (MNXM735438)
Not balanced or not checked.
Compounds:
- (-)-pluviatolide (MNXM147290; chebi:90896), C20H20O6, charge 0, SMILES COC1=CC(C[C@H]2C(=O)OC[C@@H]2CC2=CC=C3OCOC3=C2)=CC=C1O
- [Oxidized NADPH---hemoprotein reductase] (MNXM729103; keggC:C03161)
- H2O (WATER; mnx:WATER), H2O, charge 0, SMILES [H]O[H]
- (-)-matairesinol (MNXM728120; chebi:6698), C20H22O6, charge 0, SMILES COC1=CC(C[C@H]2C(=O)OC[C@@H]2CC2=CC(OC)=C(O)C=C2)=CC=C1O
- [Reduced NADPH---hemoprotein reductase] (MNXM728239; keggC:C03024)
- O2 (MNXM735438; chebi:15379), O2, charge 0, SMILES O=O
EC numbers: 1.14.19.72 ((-)-pluviatolide synthase)

The same reaction in each source database:
- KEGG R11222 ((-)-matairesinol,[reduced NADPH---hemoprotein reductase]:oxygen oxidoreductase (methylenedioxy-bridge-forming)): Matairesinol + [Reduced NADPH---hemoprotein reductase] + Oxygen <=> Pluviatolide + [Oxidized NADPH---hemoprotein reductase] + 2 H2O
